A drug

Properties:
- Formula: C23H29NO
- Exact mass: 335.2249
- Mol weight: 335.48

Efficacy:
- Analgesic (narcotic)

Class:
- Analgesic
- DG01984  Opioid analgesics

The drug described above: Norpipanone (INN)
KEGG drug D12701

Classification:
- Drug groups > Analgesic > DG01984  Opioid analgesics
- Narcotics and psychotropics in Japan [br08308.html] > Narcotics by Cabinet Order Article 1 (163 substances)

Cross-references:
- CAS: 561-48-8
- PubChem: 497621114
